Curated chemical-gene interactions, Comparative Toxicogenomics Database
Organism: Homo sapiens

Effects on cell and tissue processes:
- the compound affects mitochondrial DNA metabolic process, in Fetal Blood (PMID 32653801)

Compound: 2-(methylthio)benzothiazole (MeSH C008502)
